# (+)-columbianetin,[reduced NADPH---hemoprotein reductase]:oxygen oxidoreductase
KEGG reaction R09002

[Equation]
(+)-Columbianetin + [Reduced NADPH---hemoprotein reductase] + Oxygen <=> Angelicin + [Oxidized NADPH---hemoprotein reductase] + Acetone + 2 H2O

[Compounds]
* H2O (C00001, H2O)
* Oxygen (C00007, O2)
* Acetone (C00207, C3H6O)
* [Reduced NADPH---hemoprotein reductase] (C03024)
* [Oxidized NADPH---hemoprotein reductase] (C03161)
* Angelicin (C09060, C11H6O3)
* (+)-Columbianetin (C19707, C14H14O4)

[Substrate-product pairs]
* Acetone / (+)-Columbianetin (RC02160)
* Angelicin / (+)-Columbianetin (RC02250)

[Pathways]
* Biosynthesis of various plant secondary metabolites (map00999)
* Biosynthesis of secondary metabolites (map01110)

[Enzymes]
* angelicin synthase (EC 1.14.14.148)
* Transferred to (EC 1.14.13.115)

[Orthologs]
* angelicin synthase (CYP71AJ4, K21715)

[Cross-references]
* RHEA: 27484
